D-Hiv-D-Val-L-Lac-L-Val-[valyl-carrier protein] (cpd48956) in ModelSEED biochemistry

formula C32H56N5O14PR2S, charge 0; SMILES *[NH2+][C@@H](COP(=O)([O-])OCC(C)(C)[C@@H](O)C(=O)NCCC(=O)NCCSC(=O)[C@@H](NC(=O)[C@H](C)OC(=O)[C@H](NC(=O)[C@H](O)C(C)C)C(C)C)C(C)C)C(*)=O

Synonyms: (2R)-2-hydroxy-3-methylbutanoyl-D-valyl-L-lactyl-L-valyl-[valyl-carrier protein]; a tetradepsipeptide-[valyl-carrier protein]

MetaCyc Tetradepsipeptide-Valyl-Carrier-Proteins

Formed in:
- a D-valyl-[valyl-carrier protein] + an L-valyl-[valyl-carrier protein] + a (2R)-2-hydroxy-3-methylbutanoyl-[3-methyl-2-oxobutanoyl-carrier protein] + an S-lactoyl-[pyruvoyl-carrier protein] <=> 2 H+ + a holo-[3-methyl-2-oxobutanoyl-carrier protein] + a holo-[pyruvoyl-carrier protein] + a holo-[valyl-carrier protein] + D-Hiv-D-Val-L-Lac-L-Val-[valyl-carrier protein] (rxn58841)
Consumed in:
- 2 D-Hiv-D-Val-L-Lac-L-Val-[valyl-carrier protein] + D-Hiv-D-Val-L-Lac-L-Val-[thioesterase domain] <=> 2 a holo-[valyl-carrier protein] + (D-Hiv-D-Val-L-Lac-L-Val)3-[thioesterase domain] (rxn57590)
- D-Hiv-D-Val-L-Lac-L-Val-[valyl-carrier protein] + a terminal thioesterase domain <=> a holo-[valyl-carrier protein] + D-Hiv-D-Val-L-Lac-L-Val-[thioesterase domain] (rxn58206)